Relations of Homo sapiens SIRT3 in Comparative Toxicogenomics Database, through Pathway Commons
This database curates links between chemicals and genes. Its gene-to-gene pairs are inferred by rule, often only because both genes are linked to the same chemical, so the cited papers may not show a direct effect.

SIRT3 catalyses a step that precedes the step catalysed by IL1B [PMID 27125970].
SIRT3 changes the state of ATP5PF [PMID 15949477, 27125970]; BCL2 [PMID 17136320, 27125970]; BID [PMID 19464277, 23660334, 27125970]; CASP3 [PMID 19464277, 23660334, 26884717, 27125970]; CAT [PMID 27722009]; CYP11A1 [PMID 22585829]; FOXO1 [PMID 19652361, 23494737, 24167160, 25007762, 26052839, 26523980 and 3 more]; FOXO3 [PMID 12239572, 14976264, 19652361, 20129246, 23665396, 24167160 and 7 more]; GPX1 [PMID 27722009]; HMGB1 [PMID 30502394]; IL2 [PMID 22429591, 27125970]; MAP1LC3B [PMID 30555576]; MMP2 [PMID 11929863, 17561096, 27125970]; PARP1 [PMID 24100277, 27125970]; PRNP [PMID 19697239, 27125970]; PTK2 [PMID 16124896, 17888894, 19464277, 22440610, 22710416, 23660334 and 2 more]; SOD2 [PMID 16788062, 17923681, 18680753, 21172655, 27722009]; TP53 [PMID 17136320, 22886373, 27125970, 30555576].
SIRT3 controls consumption of ethanol [PMID 27125970].
SIRT3 controls expression of ACTA2 [PMID 30502394]; BECN1 [PMID 30555576]; CAT [PMID 23494737, 27722009]; CDKN1A [PMID 30555576]; CDKN2A [PMID 23494737]; CXCL8 [PMID 27125970]; CYP11A1 [PMID 22585829]; GLB1 [PMID 23494737]; HIF1A [PMID 29800573]; ICAM1 [PMID 25522270, 27125970, 34780879]; IDH2 [PMID 26422756]; IL6 [PMID 27125970]; MT-ATP6 [PMID 34780879]; MT-CYB [PMID 34780879]; SNCA [PMID 27053302]; SOD2 [PMID 23494737, 26422756, 27722009]; TNF [PMID 27125970, 35302183]; VEGFA [PMID 27125970].
SIRT3 controls production of reactive oxygen species [PMID 27125970].
SIRT3 has its expression controlled by ADORA2A [PMID 30555576]; ELAVL1 [PMID 35302183]; NOX4 [PMID 35302183]; PPARGC1A [PMID 12374852, 16079181, 17437997, 18215119, 25522270]; SIDT2 [PMID 35302183].
SIRT3 has its state changed by ALDH2 [PMID 21449565, 25263579]; APP [PMID 17964426, 21449565]; BGN [PMID 21449565, 35234341]; CP [PMID 12572680, 21449565]; ELAVL1 [PMID 35302183]; HRAS [PMID 14971653, 30715550]; OTUB1 [PMID 21449565, 35234341]; SLC7A11 [PMID 21449565, 35234341].
SIRT3 is affected by 2,3,7,8-tetrachlorodibenzodioxine [PMID 28011154, 33387578]; 4-hydroxynon-2-enal; 6-chloro-2,3,4,9-tetrahydro-1H-carbazole-1-carboxamide [PMID 26518726]; Butylbenzyl phthalate [PMID 26520405, 27923775, 34520170]; CGS-21680 [PMID 30555576]; Glucose [PMID 23494737, 37417536]; N(alpha)-methyl-L-tryptophan [PMID 31054353]; N-acetyl-L-cysteine [PMID 35430258]; Resveratrol [PMID 21980390, 23525482, 24178296, 25522270]; SR11302 [PMID 26422756]; Tenofovir [PMID 27041070]; alpha-mangostin [PMID 30502394]; antimycin A [PMID 35430258]; atrazine [PMID 27114639]; benzo[a]pyrene [PMID 27901495]; benzo[a]pyrene diol epoxide I [PMID 35940284]; berberine [PMID 26712469, 27311644]; caffeine [PMID 30555576]; chloroquine [PMID 35302183]; chromium(6+) [PMID 30715550]; cisplatin [PMID 27722009, 28698153]; copper(II) sulfate [PMID 19549813]; curcumin [PMID 26422756]; deguelin [PMID 33512557]; diazinon [PMID 22964155].
SIRT3 is affected by diisononyl phthalate [PMID 31423773]; doxorubicin [PMID 29803840]; fluoride salt [PMID 34780879]; hesperetin; hexadecanoic acid [PMID 30958623]; hydrogen peroxide [PMID 26422756, 30104959]; hydrogen sulfide [PMID 26422756]; hydroquinone [PMID 35302183]; linalool [PMID 28567457]; mancozeb [PMID 21251949]; maneb [PMID 21251949]; metformin [PMID 33147367]; metiram [PMID 21251949]; nicotinamide [PMID 26712469]; perfluorooctane-1-sulfonic acid [PMID 31508952]; propionic acid [PMID 31526819]; stavudine [PMID 27041070]; thapsigargin [PMID 22378314]; tris(2-chloroethyl) phosphate [PMID 30090360]; tunicamycin [PMID 22378314]; urethane [PMID 28818685]; valproic acid [PMID 29154799]; zidovudine [PMID 27041070].
SIRT3 is in a complex with NFE2L2; SOD2.